Curated chemical-gene interactions, Comparative Toxicogenomics Database
Organism: Danio rerio

Interactions in context:
- the compound inhibits the reaction [[6-fluorotestosterone co-treated with Norgestrel] binds to and results in increased activity of AR protein] (PMID 33049310)
- the compound binds to and results in increased activity of ESR1 protein (PMID 33049310)
- the compound binds to and results in increased activity of ESR2A protein (PMID 33049310)
- the compound binds to and results in increased activity of ESR2B protein (PMID 33049310)

Compound: alpha-isomethylionone (MeSH C494862)
